mel-12 (WB:WBGene00003197)
GO-CAM causal activity model. Organism: Caenorhabditis elegans.

Annotated activities:
- WBGene00003197 acts causally upstream of or within embryo development ending in birth or egg hatching [mutant phenotype: PMID 3224814]